Organism: Mus musculus
Source: miRTarBase
Content: experimentally tested microRNA to target interactions; genes are those of the organism named

Weak evidence from HITS-CLIP聽, PMID 24038734 (1):
- Vma22 (vacuolar ATPase assembly factor VMA22)

microRNA: hsa-miR-6742-3p
